ibutilide
Canis lupus familiaris, Comparative Toxicogenomics Database, MeSH C067192

Effects on cell and tissue processes:
- ibutilide results in decreased regulation of heart rate, in Heart (PMID 20972643)
